Pathway figure: Complement cascade and its regulators
Paper: Complement and Transplantation: From New Mechanisms to Potential Biomarkers and Novel Treatment Strategies. Julian K. Horwitz, et al. Clin Lab Med. ;39(1):31-43. PMC6361534, F1
Candidate Homo sapiens genes, from OCR of the figure and alias matching: C3, C4B, C5, C9, CD59, C6

Caption: Complement activation can be initiated by the classical pathway triggered by cross-linking cell-bound subclasses of IgG and IgM antibodies, the mannose binding lectin (MBL) pathway triggered by carbohydrates present on bacteria surface, and the alternative pathway that undergoes spontaneous activation on cell surfaces. All three pathways converge into one key amplification step to form multimeric C3 convertases which cleave C3 to C3a and C3b, the latter forming additional C3 convertases (amplification) and then initiating formation of the C5 convertase. Subsequently, C5 cleavage yields C5a and C5b, ultimately forming the membrane attack complex (MAC, C5b-9) on the target cells. Complement activation/amplification is restrained on self-cells by several membrane-bound and soluble regulatory proteins (shown in red). See text for further details. Surface-expressed regulators include decay accelerating factor (DAF or CD55, accelerates the decay of cell-surface assembled C3 convertases), membrane cofactor protein [MCP or CD46, co-factor for factor I (fI) that inactivates C3b to iC3b], and CD59 (protectin, inhibits formation of the MAC). Factor H (fH) is a soluble complement regulator that exhibits both decay accelerating and co-factor activity. C1 inhibitor (C1-INH) inhibits C1qrs and MBL-MASP complexes, limiting classical pathway and MBL pathway activation, respectively. MASP: mannose-associated serine protease.
